Type: protein family
Organism: Homo sapiens

Targets:
1. [this protein family] up-regulates MEF2C (indirect). PMID 11062529
2. [this protein family] up-regulates the activity of BAD by dephosphorylation. PMID 10195903
3. [this protein family] up-regulates the activity of DNM1L by dephosphorylation. PMID 18838687
4. [this protein family] up-regulates JUN by dephosphorylation at Ser243. PMID 17215518
5. [this protein family] up-regulates MAPT by dephosphorylation at Ser516, Ser579, Thr529, Ser721, Thr522. PMID 20308788
6. [this protein family] up-regulates NFATC2 by dephosphorylation. PMID 18676376
7. [this protein family] destabilizes FLNA by dephosphorylation. PMID 16442073
8. [this protein family] acts, with unknown effect, on DNM2 by dephosphorylation. PMID 20496096
9. [this protein family] acts, with unknown effect, on PPP1R1A by dephosphorylation. PMID 11278334
10. [this protein family] up-regulates NFATC1 by relocalization. PMID 11062529
11. [this protein family] increases the expression of IL6 by transcriptional regulation (indirect). PMID 18177723

Regulator: PP2B
Identifier: SIGNOR-PF18
Members: PPP3CB, PPP3CC, PPP3CA